# ATP synthase complex
Organism: Escherichia coli K-12
Complex Portal accession: CPX-4022
Also called: F-ATPase complex
Assembly: Hetero 22-mer

Acts to convert the energy of oxidation-reduction reactions of the electron transport chain (respiration) to the phosphorylation of ADP. The synthesis of ATP is coupled to the respiratory chain via the proton potential. The ATP synthase is a molecular motor composed of two separable parts: F1 and F0. The F0 motor spans the membrane converting the potential energy of the proton motive force (pmf) into rotation of the central stalk that in turn drives conformational changes in the F1 catalytic sites. Bacterial F-ATPase can also function in reverse, employing ATP hydrolysis to generate a proton gradient across the membrane when needed

Properties: The F0 motor is constructed from three proteins, atpB, atpE and atpF. atpE assembles into a ring with probable decameric stoichiometry whereas atpB and atpF associate to form a helical bundle adjacent to this ring. The motor comprises a ring of three heterodimers, each containing an active site at the interface of subunits atpA and atpD. Within the F1 motor, each atpA--atpD dimer has a different conformation at any point in time and can be either empty, bound to ADP and phosphate, or bound to ATP (open, half-closed, closed)

Gene Ontology: plasma membrane (GO:0005886); proton-transporting ATP synthase complex (GO:0045259); ATP binding (GO:0005524); ADP binding (GO:0043531); proton-transporting ATP synthase activity, rotational mechanism (GO:0046933); plasma membrane ATP synthesis coupled proton transport (GO:0042777); proton-transporting ATPase activity, rotational mechanism (GO:0046961)

Components:
atpC (ATP synthase epsilon chain, UniProt P0A6E6), 1 copy
atpB (ATP synthase subunit a, UniProt P0AB98), 1 copy
atpF (ATP synthase subunit b, UniProt P0ABA0), 2 copies
atpH (ATP synthase subunit delta, UniProt P0ABA4), 1 copy
atpG (ATP synthase gamma chain, UniProt P0ABA6), 1 copy
atpA (ATP synthase subunit alpha, UniProt P0ABB0), 3 copies
atpD (ATP synthase subunit beta, UniProt P0ABB4), 3 copies
atpE (ATP synthase subunit c, UniProt P68699), 10 copies

EC: 7.1.2.2
PDB structures: 6oqr, 6oqv, 8dbq, 8dbp, 6oqs, 6pqv, 6oqw, 8dbt, 6oqt, 8dbu, 6wnr, 6wnq, 8dbw, 6oqu, 8dbs, 8dbr, 8dbv, 1d8s, 3oaa, 5t4o, 5t4p
EMDB maps: EMD-20167, EMD-20454, EMD-20171, EMD-27298, EMD-27297, EMD-20168, EMD-20172, EMD-27306, EMD-20169, EMD-27307, EMD-21855, EMD-21854, EMD-27311, EMD-27310, EMD-20170, EMD-27304, EMD-27303, EMD-8357, EMD-8358, EMD-8359
Evidence: physical interaction evidence used in manual assertion (ECO:0000353); wwpdb:5t4q